MNXR150851: S-adenosyl-L-methionine:L-histidine-[translation elongation factor 2] 2-[(3S)-3-amino-3-carboxypropyl]transferase

Reaction: S-methyl-5'-thioadenosine + H(+) + Peptide 2-(3-carboxy-3-aminopropyl)-L-histidine = S-adenosyl-L-methionine + L-Histidine-[translation elongation factor 2]
Mass and charge balanced.
EC numbers: 2.5.1.108 (2-(3-amino-3-carboxypropyl)histidine synthase)

The same reaction in each source database:
- KEGG R10455 (S-adenosyl-L-methionine:L-histidine-[translation elongation factor 2] 2-[(3S)-3-amino-3-carboxypropyl]transferase): S-Adenosyl-L-methionine + L-Histidine-[translation elongation factor 2] <=> 5'-Methylthioadenosine + Peptide 2-(3-carboxy-3-aminopropyl)-L-histidine
